Pathway: chorismate biosynthesis
Organism: Xanthomonas campestris pv. campestris (strain ATCC 33913 / DSM 3586 / NCPPB 528 / LMG 568 / P 25)

Class: Metabolic intermediate biosynthesis

Sub-pathway: chorismate from D-erythrose 4-phosphate and phosphoenolpyruvate
Step 2 of 7: 3-dehydroquinate synthase, gene aroB (XCC2842), UniProt Q8P6X3, EC 4.2.3.4
  7-phospho-2-dehydro-3-deoxy-D-arabino-heptonate = 3-dehydroquinate + phosphate [RHEA:21968]
  Cofactors: NAD(+), Co(2+), Zn(2+)
  Location: Cytoplasm
  Evidence for the pathway: by sequence model
Step 3 of 7: 3-dehydroquinate dehydratase, gene aroQ (XCC0518), UniProt Q8PD27, EC 4.2.1.10
  3-dehydroquinate = 3-dehydroshikimate + H2O [RHEA:21096]
  Evidence for the pathway: by sequence model
Step 4 of 7: Shikimate dehydrogenase (NADP(+)), gene aroE (XCC3953), UniProt Q8P3W6, EC 1.1.1.25
  shikimate + NADP(+) = 3-dehydroshikimate + NADPH + H(+) [RHEA:17737]
  Evidence for the pathway: by sequence model
Step 5 of 7: Shikimate kinase, gene aroK (XCC2841), UniProt Q8P6X4, EC 2.7.1.71
  shikimate + ATP = 3-phosphoshikimate + ADP + H(+) [RHEA:13121]
  Cofactors: Mg(2+)
  Location: Cytoplasm
  Function: Catalyzes the specific phosphorylation of the 3-hydroxyl group of shikimic acid using ATP as a cosubstrate.
  Evidence for the pathway: by sequence model
Step 6 of 7: 3-phosphoshikimate 1-carboxyvinyltransferase, gene aroA (XCC1591), UniProt Q8PA95, EC 2.5.1.19
  3-phosphoshikimate + phosphoenolpyruvate => 5-O-(1-carboxyvinyl)-3-phosphoshikimate + phosphate [RHEA:21256]
  Location: Cytoplasm
  Function: Catalyzes the transfer of the enolpyruvyl moiety of phosphoenolpyruvate (PEP) to the 5-hydroxyl of shikimate-3-phosphate (S3P) to produce enolpyruvyl shikimate-3-phosphate and inorganic phosphate.
  Evidence for the pathway: by sequence model
Step 7 of 7: Chorismate synthase, gene aroC (XCC2551), UniProt Q8P7R0, EC 4.2.3.5
  5-O-(1-carboxyvinyl)-3-phosphoshikimate = chorismate + phosphate [RHEA:21020]
  Cofactors: FMNH2
  Function: Catalyzes the anti-1,4-elimination of the C-3 phosphate and the C-6 proR hydrogen from 5-enolpyruvylshikimate-3-phosphate (EPSP) to yield chorismate, which is the branch point compound that serves as the starting substrate for the three terminal pathways of aromatic amino acid biosynthesis. This reaction introduces a second double bond into the aromatic ring system.
  Evidence for the pathway: by sequence model
